UMP biosynthesis via de novo pathway in Haemophilus influenzae (strain ATCC 51907 / DSM 11121 / KW20 / Rd)

Class: Pyrimidine metabolism

Sub-pathway: orotate from (S)-dihydroorotate (quinone route)
Step 1 of 1: Dihydroorotate dehydrogenase (quinone), gene pyrD (HI_1401), UniProt P45477, EC 1.3.5.2
  (S)-dihydroorotate + a quinone = orotate + a quinol [RHEA:30187]
  Cofactors: FMN
  Location: Cell membrane; Peripheral membrane protein
  Function: Catalyzes the conversion of dihydroorotate to orotate with quinone as electron acceptor.

Sub-pathway: UMP from orotate
Step 1 of 2: Orotate phosphoribosyltransferase, gene pyrE (HI_0272), UniProt P43855, EC 2.4.2.10
  orotidine 5'-phosphate + diphosphate = orotate + 5-phospho-alpha-D-ribose 1-diphosphate [RHEA:10380]
  Cofactors: Mg(2+)
  Evidence for the pathway: by sequence model
Step 2 of 2: Orotidine 5'-phosphate decarboxylase, gene pyrF (HI_1224), UniProt P43812, EC 4.1.1.23
  orotidine 5'-phosphate + H(+) = UMP + CO2 [RHEA:11596]
  Function: Catalyzes the decarboxylation of orotidine 5'-monophosphate (OMP) to uridine 5'-monophosphate (UMP).
  Evidence for the pathway: by sequence model
